MNXR158467: Steroid, Hydrogen-Donor:Oxygen Oxidoreductase (17-Alpha-Hydroxylating)

Reaction: H(+) (MNXM1) + O2 (MNXM735438) + NADPH (MNXM738702) + 11Beta-Hydroxyprogesterone (MNXM744525) = NADP(+) (MNXM5) + 21-deoxycortisol (MNXM734569) + H2O (WATER)
Mass and charge balanced.

The same reaction in each source database:
- BiGG HMR_1991 (Steroid, Hydrogen-Donor:Oxygen Oxidoreductase (17-Alpha-Hydroxylating)): H+ + Nicotinamide adenine dinucleotide phosphate - reduced + O2 O2 + 11Beta-Hydroxyprogesterone = H2O H2O + Nicotinamide adenine dinucleotide phosphate + 4-Pregnene-11Beta,17Alpha-Diol-3,20-Dione
